Drug group: Flumetasone
KEGG drug group DG00412

## Class
  Anti-inflammatory
  DG01955  Corticosteroid
  DG02068  Glucocorticoid

## Members
  D04208  Flumethasone (USAN); Flumetasone (INN)
  D01464  Flumethasone pivalate (USP); Flumetasone pivalate (JAN/BAN)

## Comment
  ATC code: D07AB03 D07XB01
